decaprenyl-phosphate phosphoribosyltransferase
EC 2.4.2.45
Class: Transferases > Glycosyltransferases > Pentosyltransferases
Systematic name: trans,octacis-decaprenylphospho-beta-D-ribofuranose 5-phosphate:diphosphate phospho-alpha-D-ribosyltransferase
Also called: 5-phospho-alpha-D-ribose-1-diphosphate:decaprenyl-phosphate 5-phosphoribosyltransferase; 5-phospho-alpha-D-ribose 1-pyrophosphate:decaprenyl phosphate 5-phosphoribosyltransferase; DPPR synthase; Rv3806

Reaction:
trans,octacis-decaprenyl phosphate + 5-phospho-alpha-D-ribose 1-diphosphate = trans,octacis-decaprenylphospho-beta-D-ribofuranose 5-phosphate + diphosphate

Reactions in KEGG:
Decaprenol phosphate + 5-Phospho-alpha-D-ribose 1-diphosphate <=> trans,octacis-Decaprenylphospho-beta-D-ribofuranose 5-phosphate + Diphosphate (R10095)

Substrates:
trans,octacis-decaprenyl phosphate; 5-phospho-alpha-D-ribose 1-diphosphate

Products:
trans,octacis-decaprenylphospho-beta-D-ribofuranose 5-phosphate; diphosphate

Comment:
Requires Mg2+. Isolated from Mycobacterium tuberculosis. Has some activity with other polyprenyl phosphates.

Orthologs:
decaprenyl-phosphate phosphoribosyltransferase (K14136)

History:
EC 2.4.2.45 created 2012

References:
Huang H et al. Identification and active expression of the Mycobacterium tuberculosis gene encoding 5-phospho-{alpha}-d-ribose-1-diphosphate: decaprenyl-phosphate 5-phosphoribosyltransferase, the first enzyme committed to decaprenylphosphoryl-d-arabinose synthesis. J Biol Chem 280:24539-43 (2005) PMID:15878857
